RRAS2
Type: protein
Organism: Homo sapiens
Identifier: P62070
Protein name: Ras-related protein R-Ras2

Curated causal relations that act on it:
1. hsa-miR-23b-3p (microRNA) represses the expression of RRAS2 by post transcriptional regulation.
  Evidence (PMID 22109528; Homo sapiens, HCT-116 cell): MiR-23b, which is downregulated in human colon cancer samples, potently mediates the multiple steps of metastasis, including tumour growth, invasion and angiogenesis in vivo .   Mutation of the putative miR-23b site(s) in the 3′-UTR of FZD7, MAP3K1 (MEKK1), PAK2, TGFβR2, RRAS2 or uPA resulted in an abrogated responsiveness to miR-23b.
2. BTF3 (Transcription factor BTF3) represses the expression of RRAS2 by transcriptional regulation (indirect).
  Evidence (PMID 17312387; Homo sapiens): BTF3 silencing resulted in down-regulation of several cancer-associated genes, including EPHB2, ABL2, HPSE2 and ATM, and up-regulation of KRAG, RRAS2, NFkappa-B, MRVI1, MADCAM1 and others.